Reaction: Terpentetriene <=> Terpentecin
KEGG reaction R11069

Equation:
Terpentetriene <=> Terpentecin

Compounds:
* Terpentetriene (C19814, C20H32)
* Terpentecin (C21093, C20H28O6)

Pathways:
* Biosynthesis of various secondary metabolites - part 1 (map00999)
* Metabolic pathways (map01100)
* Biosynthesis of secondary metabolites (map01110)

Modules:
* Terpentecin biosynthesis, GGAP => terpentecin (M00788)

Comment:
* unclear reaction
